# BglZ regulon

Organism: Bacillus subtilis subsp. subtilis str. 168
Source: RegPrecise 3
Regulator type: Transcription factor
Regulation mode: repressor
Size: 2 genes in 2 operons
Method: comparative genomics reconstruction; positions are relative to the first gene's start codon

Regulated operons:
- bglZ. Site: TATGAAACGCATTCCAGA at -46 (score 6.1). Genes: bglZ (BSU13870): Transcriptional regulator of beta-glucoside utilization, LacI family.
- bglC. Site: TATGAAACGCGTTTCATA at -61 (score 6.7). Genes: bglC (BSU03410): Aryl-phospho-beta-D-glucosidase (EC 3.2.1.86).

Biological process: Beta-glucosides utilization
Effector: Beta-glucoside
Regulator family: LacI
Regulator locus tag: BSU13870
Regulog: BglZ - Bacillales
